Among all orfs in the bex cluster, the bexX gene, which displays good sequence similarity to thiazole synthases, ThiGs, (58% identity to ThiG from Stigmatella aurantiaca DW4/3-1; 38% identity to ThiG from Bacillus subtilis subsp
A Biosynthetic Pathway for BE-7585A, A 2-Thiosugar-containing Angucycline-type Natural Product. Eita Sasaki, et al. J Am Chem Soc. ;132(21):7405-7417. PMC2881590, SF6

Among all orfs in the bex cluster, the bexX gene, which displays good sequence similarity to thiazole synthases, ThiGs, (58% identity to ThiG from Stigmatella aurantiaca DW4/3-1; 38% identity to ThiG from Bacillus subtilis subsp. subtilis str 168) is clearly important for the biosynthesis of the thiosugar (3). ThiG is a key enzyme involved in the formation of thiazole of thiamine. Studies of thiamine biosynthesis in B. subtilis showed that the ThiG reaction is initiated by the Schiff base formation between one of lysine residues (Lys96) of ThiG and the 2-keto group of its substrate, 1-deoxy-D-xylulose-5-phosphate (DXP, 42). As illustrated in , the sulfur atom is transferred from the thiocarboxylate (43) at the C-terminus of a sulfur carrier protein, ThiS, and incorporated into the ThiG-DXP adduct (44)., Because of the presence of the bexX gene in the cluster, an analogous mechanism of sulfur incorporation can be proposed for the biosynthesis of the 2-thioglucose (). Accordingly, the putative substrate, glucose 6-phosphate (45), may form an imine adduct (46) with the active site lysine of BexX at C-1 position. Deprotonation of C-2 of 46 followed by tautomerization via an enamine 47 generates a 2-keto intermediate 48, which can then react with a nucleophilic sulfur group to incorporate a sulfur atom at C-2 in 49. The reactive sulfur donor is likely a ThiS-thiocarboxylate or a protein persulfide equivalent. Dehydration of 49 to 50 followed by C-1 deprotonation gives an enamine intermediate 51, which can tautomerize to C-1 imine 52. Upon hydrolysis, the BexX-bound product 52 is released to give 2-thioglucose 6-phosphate (53/14).
